EC 1.14.14.58: trimethyltridecatetraene synthase (BRENDA)
Reaction: (6E,10E)-geranyllinalool + [reduced NADPH-hemoprotein reductase] + O2 = (3E,7E)-4,8,12-trimethyltrideca-1,3,7,11-tetraene + [oxidized NADPH-hemoprotein reductase] + but-3-en-2-one + 2 H2O
Class: Oxidoreductases > Acting on paired donors, with incorporation or reduction of molecular oxygen > With reduced flavin or flavoprotein as one donor, and incorporation of one atom of oxygen into the other donor
Synonyms: CYP82G1, CYP92C5, CYP92C6, DMNT/TMTT homoterpene synthase
MetaCyc pathways: (E,E)-4,8,12-trimethyltrideca-1,3,7,11-tetraene biosynthesis

Protein in Arabidopsis thaliana: CYP82G1 (Q9LSF8) (CYP82G1 (Q9LSF8): ecotype Columbia) [Lee 2010a]; studied in [Tholl 2011]; B0T7D7 [Sohrabi 2015]; CYP82G1 (Q9LSF8) (enzyme catalyzes reactions of EC 1.14.14.58 and of EC 1.14.14.59) [Lee 2010b]
Reaction and mechanism in Arabidopsis thaliana: (6E,10E)-geranyllinalool + [reduced NADPH-hemoprotein reductase] + O2 = (3E,7E)-4,8,12-trimethyltrideca-1,3,7,11-tetraene + [oxidized NADPH-hemoprotein reductase] + but-3-en-2-one + 2 H2O (the exact mechanism of enzyme is not yet determined. It is possible that CYP82G1 may promote the direct transformation of (E,E)-geranyllinalool and (3R,6E)-nerolidol to (E,E)-4,8,12-trimethyltrideca-1,3,7,11-tetraene and (3E)-4,8-dimethylnona-1,3,7-triene, respectively, with the concomitant release of but-1-en-3-one. But it is also possible that a two-step conversion occurs that includes the formation of intermediate compounds C18 (E,E)-farnesylacetone (from (E,E)-4,8,12-trimethyltrideca-1,3,7,11-tetraene) and C13 (E)-geranylacetone (from (3E)-4,8-dimethylnona-1,3,7-triene). A C4-cleavage product (but-1-en-3-one) resulting from the breakdown of (E,E)-geranyllinalool or (E)-nerolidol is not observed, neither in vitro nor in vivo, and none of the previously proposed ketone intermediates, C18-farnesylacetone and C13-geranylacetone, are detected) [Lee 2010a]
Natural substrates and products in Arabidopsis thaliana: (3S)-(E,E)-geranyllinalool + [reduced NADPH-hemoprotein reductase] + O2 -> (E,E)-4,8,12-trimethyltrideca-1,3,7,11-tetraene + but-1-en-3-one + [oxidized NADPH-hemoprotein reductase] + 2 H2O [Lee 2010a, Sohrabi 2015]; (3S)-(E,E)-geranyllinalool + [reduced NADPH-hemoprotein reductase] + O2 -> (E,E)-4,8,12-trimethyltrideca-1,3,7,11-tetraene + but-1-en-3-one + [oxidized NADPH-hemoprotein reductase] + 2 H2O (biosynthesis of the volatile organic compound (E,E)-4,8,12-trimethyltrideca-1,3,7,11-tetraene) [Lee 2010a]; (3S,6E)-nerolidol + [reduced NADPH-hemoprotein reductase] + O2 -> (3E)-4,8-dimethylnona-1,3,7-triene + but-1-en-3-one + [oxidized NADPH-hemoprotein reductase] + 2 H2O (in vitro activity is 5.3fold higher than with (E,E)-geranyllinalool. (3E)-4,8-dimethylnona-1,3,7-triene is not emitted from Arabidopsis leaves (or only in negligible amounts according to our analysis) because of the absence of a prominent (E)-nerolidol synthase activity in this tissue) [Lee 2010a]; (E)-nerolidol + [reduced NADPH-hemoprotein reductase] + O2 -> 4,8-dimethylnona-1,3,7-triene + but-1-en-3-one + [oxidized NADPH-hemoprotein reductase] + 2 H2O [Tholl 2011]; (E,E)-geranyllinalool + [reduced NADPH-hemoprotein reductase] + O2 -> (E,E)-4,8,12-trimethyltrideca-1,3,7,11-tetraene + but-1-en-3-one + [oxidized NADPH-hemoprotein reductase] + 2 H2O [Tholl 2011]; linalool, (Z)-nerolidol, the primary terpene alcohols (E,E,E)-geranylgeraniol, (E,E)-farnesol, and (E)-geraniol, or fully saturated analogs of (E)-nerolidol and (E,E)-geranyllinalool (3,7,11-trimethyl-3-dodecanol, isophytol) are no functional substrates of the CYP82G1 enzyme [Tholl 2011]; arabidiol + [reduced NADPH-hemoprotein reductase] + O2 -> (3E)-4,8-dimethylnona-1,3,7-triene + ? + [oxidized NADPH-hemoprotein reductase] + 2 H2O [Sohrabi 2015]; CYP705A1 cleaves the prenyl side chain of arabidiol to produce (E)-4,8-dimethyl-1,3,7-nonatriene, DMNT, and a nonvolatile C19-ketone derivative [Sohrabi 2015]
Substrates and products in Arabidopsis thaliana: (3S,6E)-nerolidol + [reduced NADPH-hemoprotein reductase] + O2 -> (3E)-4,8-dimethylnona-1,3,7-triene + but-1-en-3-one + [oxidized NADPH-hemoprotein reductase] + 2 H2O [Lee 2010a, Sohrabi 2015]; no activity with isophytol, (E)-geraniol, linalool, 3,7,11-trimethyl-3-dodecanol, (Z)-nerolidol. Less than 1% of the activity with (3S,6E)-nerolidol: (E,E,E)-geranylgeraniol, (E,E)-farnesylacetone, (E,E)-farnesol, (E)-geranylacetone. Construction of a protein model based on multiple mammalian P450 templates with closest sequence similarity. Subsequent molecular docking confirms a position of (E)-nerolidol and (E,E)-geranyllinalool in the active site cavity that allows the suggested oxidative bond cleavage reaction to proceed by a syn-elimination (beta-elimination) mechanism. In particular, the carbonyl oxygen of Thr313 in one of the substrate recognition sites appears to be essential for anchoring the substrates by forming a strong hydrogen bond with the hydroxyl group at C3. The model supported the observed differences in substrate specificities [Lee 2010a]; cytochrome P450 monooxygenase with narrow substrate specificity for (E,E)-geranyllinalool and (E)-nerolidol. Mechanism follows oxidative bond cleavage of the alcohol substrate via syn-elimination of the polar head, together with an allylic C-5 hydrogen atom. No substrate: racemic linalool or (R)-(-)-linalool [Lee 2010a]; (3S)-(E,E)-geranyllinalool + [reduced NADPH-hemoprotein reductase] + O2 -> (E,E)-4,8,12-trimethyltrideca-1,3,7,11-tetraene + but-1-en-3-one + [oxidized NADPH-hemoprotein reductase] + 2 H2O (major substrate) [Sohrabi 2015]; (6E,10E)-geranyllinalool + [reduced NADPH-hemoprotein reductase] + O2 -> (3E,7E)-4,8,12-trimethyltrideca-1,3,7,11-tetraene + [oxidized NADPH-hemoprotein reductase] + but-3-en-2-one + 2 H2O [Lee 2010b]
Cofactors in Arabidopsis thaliana: cytochrome P450 (a cytochrome P450 monooxygenase) [Lee 2010a]; cytochrome P450 [Sohrabi 2015, Lee 2010b]
Inhibitors (-) in Arabidopsis thaliana: clotrimazole [Sohrabi 2015]; miconazole [Sohrabi 2015]
KM in Arabidopsis thaliana: 0.00184 mM for (3S,6E)-nerolidol (pH and temperature not specified in the publication) [Lee 2010a]; 0.00184 mM for (3S)-(E)-nerolidol (pH not specified in the publication, temperature not specified in the publication) [Lee 2010a]; 0.00268 mM for (E,E)-geranyllinalool (pH and temperature not specified in the publication) [Lee 2010a]; 0.00268 mM for (3S)-(E,E)-geranyllinalool (pH not specified in the publication, temperature not specified in the publication) [Lee 2010a]; 0.0027 mM for (6E,10E)-geranyllinalool (pH not specified in the publication, temperature not specified in the publication) [Lee 2010b]
kcat in Arabidopsis thaliana: 0.11 s-1 for (E,E)-geranyllinalool (pH and temperature not specified in the publication) [Lee 2010a]; 0.11 s-1 for (3S)-(E,E)-geranyllinalool (pH not specified in the publication, temperature not specified in the publication) [Lee 2010a]; 0.2 s-1 for (3S,6E)-nerolidol (pH and temperature not specified in the publication) [Lee 2010a]; 0.2 s-1 for (3S)-(E)-nerolidol (pH not specified in the publication, temperature not specified in the publication) [Lee 2010a]; 0.11 s-1 for (6E,10E)-geranyllinalool (pH not specified in the publication, temperature not specified in the publication) [Lee 2010b]
kcat/KM in Arabidopsis thaliana: 41 mM-1 s-1 for (E,E)-geranyllinalool (pH and temperature not specified in the publication) [Lee 2010a]; 109 mM-1 s-1 for (3S,6E)-nerolidol (pH and temperature not specified in the publication) [Lee 2010a]; 50 mM-1 s-1 for (6E,10E)-geranyllinalool (pH not specified in the publication, temperature not specified in the publication) [Lee 2010b]
Function in Arabidopsis thaliana: malfunction (CYP82G1 gene knockout plants do not produce (E,E)-4,8,12-trimethyltrideca-1,3,7,11-tetraene and their phenotype is complemented by the constitutive expression of CYP82G1) [Lee 2010a]; evolution (CYP705A1 is a member of the Brassicaceae-specific CYP705 family) [Sohrabi 2015]; malfunction (the null mutant cyp82g1-1 is not impaired in root-specific DMNT biosynthesis, indicating that enzyme Cyp82g1 is not involved in the formation of DMNT in Arabidopsis thaliana roots) [Sohrabi 2015]; metabolism (enzyme CYP705A1 is involved in DMNT biosynthesis in Arabidopsis thaliana roots. The formation of (E)-4,8-dimethyl-1,3,7-nonatriene, DMNT, and (E,E)-4,8,12-trimethyl-1,3,7,11-tridecatetraene, TMTT, in leaf or flower tissues usually occurs by the oxidative breakdown of (E)-nerolidol or (E,E)-geranyl linalool. Arabidiol Is the precursor in DMNT biosynthesis in Arabidopsis thaliana roots, it can be degraded by CYP705A1 to a C19 ketone product (14-apo-arabidiol). Role of the DMNT biosynthetic pathway in resistance against Pythium irregulare) [Sohrabi 2015]; physiological function (enzyme CYP82G1 produces (3E)-4,8-dimethylnona-1,3,7-triene, DMNT, and (E,E)-4,8,12-trimethyltrideca-1,3,7,11-tetraene, TMTT, in vitro but functions as a TMTT synthase in planta because of the presence of (E,E)-geranyllinalool but not of (E)-nerolidol in Arabidopsis thaliana leaves) [Sohrabi 2015]; physiological function (while Arabidopsis thaliana and other angiosperms are known to produce the homoterpene (E)-4,8-dimethyl-1,3,7-nonatriene, DMNT, or its C16-analogue (E,E)-4,8,12-trimethyl-1,3,7,11-tridecatetraene, TMTT, by the breakdown of sesquiterpene and diterpene tertiary alcohols in aboveground tissues, Arabidopsis thaliana roots biosynthesize DMNT by the degradation of the C30 triterpene diol, arabidiol. The reaction is catalyzed by the Brassicaceae-specific cytochrome P450 monooxygenase CYP705A1. In volatile terpene biosynthesis, irregular homo/norterpenes can arise from different biosynthetic routes in a tissue-specific manner. DMNT negatively affects pathogen Pythium irregulare oospore germination and growth) [Sohrabi 2015]
Expression in Arabidopsis thaliana: constitutively expressed in Arabidopsis stems and inflorescences [Lee 2010a]; up-regulated (highly coordinated herbivore-induced expression with geranyllinalool synthase in leaves depending on the F-box protein COI-1. Induction of CYP82G1 in response to feeding by Pseudomonas xylostella larvae and upon infection with Pseudomonas syringae DC3000) [Lee 2010a]; up-regulated (expression of CYP82G1 is induced by treatment with alamethicin, coronalon and at sites of feeding damage by larvae of P. xylostella) [Tholl 2011]; up-regulated (CYP705A1 is transiently induced in a jasmonate-dependent manner by infection with the root rot oomycete pathogen Pythium irregulare. DMNT is emitted from Arabidopsis thaliana roots upon infection with Pythium irregulare or treatment with jasmonic acid. ProCYP705A1:CYP705A1-eYFP lines, accumulation of the full-length CYP705A1 transcript is detected upon JA treatment, while only basal transcript levels of the gene are observed in ProCaMV35S-CYP705A1 lines with no jasmonate-dependent increase of transcript abundance) [Sohrabi 2015]; up-regulated (CYP82G1 is induced in Arabidopsis thaliana leaves upon insect feeding damage) [Sohrabi 2015]
Localisation in Arabidopsis thaliana: microsome [Lee 2010a]; membrane [Sohrabi 2015]
Source tissue in Arabidopsis thaliana: inflorescence (constitutive expression) [Lee 2010a]; inflorescence (constitutively expressed) [Lee 2010a]; leaf (highly coordinated herbivore-induced expression with geranyllinalool synthase in leaves depending on the F-box protein COI-1) [Lee 2010a]; stem (constitutive expression) [Lee 2010a]; stem (constitutively expressed) [Lee 2010a, Lee 2010b]; flower [Sohrabi 2015]; leaf [Sohrabi 2015]; CYP705A1 clusters with the arabidiol synthase gene ABDS, and both genes are coexpressed constitutively in the root stele and meristematic tissue [Sohrabi 2015]; CYP82G1 is not expressed in roots [Sohrabi 2015]; root [Sohrabi 2015]; root meristem [Sohrabi 2015]; leaf (highly coordinated herbivore-induced expression with geranyllinalool synthase in leaves) [Lee 2010b]
Variants in Arabidopsis thaliana: construction of the cyp705a1-1 null mutant, the mutant is complemented with a full-length CYP705A1 cDNA in C-terminal fusion to enhanced yellow fluorescent protein (eYFP) [Sohrabi 2015]
Crystal structure in Arabidopsis thaliana: molecular docking of (E,E)-geranyllinalool and (E)-nerolidol shows that both substrates occupiy the same position in the enzyme binding site with the hydroxyl group at C-3, forming a strong hydrogen bond to the carbonyl oxygen of Thr313. The position of the allylic hydrogen atoms at C-5 of (E,E)-geranyllinalool and (E)-nerolidol and the hydroxyl group at C-3 relative to the reactive iron-oxo heme moiety supports an oxidative-bond cleavage reaction proceeding by a syn-elimination mechanism [Lee 2010a]; modeling and substrate docking support an oxidative bond cleavage of the alcohol substrate via syn-elimination of the polar head, together with an allylic C-5 hydrogen atom [Lee 2010b]
Cloning in Arabidopsis thaliana: cloned into the yeast expression vector YEp352 under the control of the constitutive alcohol dehydrogenase 1 promoter, expression in yeast [Lee 2010a]; expression in yeast WAT11 cells [Lee 2010a]; gene CYP705A1, the full-length CYP705A1 transcript is fused to the CaMV 35S promoter for ectopic expression in the cyp705a1-1 mutant background [Sohrabi 2015]
Names used in Arabidopsis thaliana: At3g25180 [Lee 2010a, Lee 2010b]; CYP82G1 [Lee 2010a, Tholl 2011, Sohrabi 2015, Lee 2010b]; cytochrome P450 82G1 [Lee 2010a]; DMNT homoterpene synthase [Lee 2010a]; DMNT synthase [Lee 2010a]; DMNT/TMTT homoterpene synthase [Lee 2010a]; TMTT homoterpene synthase [Lee 2010a]; TMTT synthase [Lee 2010a, Sohrabi 2015]

Protein in Zea mays: CYP92C5 (B6ST66), CYP92C6 (B8A110) (26 Zea mays inbred lines; CYP92C5 (B6ST66): 26 Zea mays inbred lines; CYP92C5 (B6ST66): enzyme catalyzes reactions of EC 1.14.14.58 and of EC 1.14.14.59) [Richter 2016]
Natural substrates and products in Zea mays: (3S)-(E,E)-geranyllinalool + [reduced NADPH-hemoprotein reductase] + O2 -> (E,E)-4,8,12-trimethyltrideca-1,3,7,11-tetraene + but-1-en-3-one + [oxidized NADPH-hemoprotein reductase] + 2 H2O [Richter 2016]; (3S,6E)-nerolidol + [reduced NADPH-hemoprotein reductase] + O2 -> (3E)-4,8-dimethylnona-1,3,7-triene + but-1-en-3-one + [oxidized NADPH-hemoprotein reductase] + 2 H2O [Richter 2016]
Substrates and products in Zea mays: (3S,6E)-nerolidol + [reduced NADPH-hemoprotein reductase] + O2 -> (3E)-4,8-dimethylnona-1,3,7-triene + but-1-en-3-one + [oxidized NADPH-hemoprotein reductase] + 2 H2O (major substrate) [Richter 2016]; (6E,10E)-geranyllinalool + [reduced NADPH-hemoprotein reductase] + O2 -> (3E,7E)-4,8,12-trimethyltrideca-1,3,7,11-tetraene + [oxidized NADPH-hemoprotein reductase] + but-3-en-2-one + 2 H2O [Richter 2016]; no substrate: linalool [Richter 2016]
Cofactors in Zea mays: cytochrome P450 [Richter 2016]
KM in Zea mays: 0.0056 mM for (6E,10E)-geranyllinalool (pH 6.8, 30°C) [Richter 2016]; 0.0056 mM for (3S)-(E,E)-geranyllinalool (pH and temperature not specified in the publication) [Richter 2016]; 0.0104 mM for (6E,10E)-geranyllinalool (pH 6.8, 30°C) [Richter 2016]; 0.0104 mM for (3S)-(E,E)-geranyllinalool (pH and temperature not specified in the publication) [Richter 2016]; 0.0142 mM for (3S,6E)-nerolidol (pH and temperature not specified in the publication) [Richter 2016]
Function in Zea mays: evolution (the DMNT biosynthetic pathway and both (DMNT and TMTT) monooxygenases are distinct from those previously characterized for (E)-4,8-dimethyl-1,3,7-nonatriene, DMNT, and (E,E)-4,8,12-trimethyltrideca-1,3,7,11-tetraene, TMTT, synthesis in Arabidopsis thaliana, suggesting independent evolution of these enzymatic activities. The amino acid identity between the maize and Arabidopsis enzymes is below 30%) [Richter 2016]; metabolism (the C11 homoterpene (E)-4,8-dimethyl-1,3,7-nonatriene (DMNT) is formed by the oxidative degradation of (E)-nerolidol. (E,E)-4,8,12-Trimethyltrideca-1,3,7,11-tetraene (TMTT) is produced via oxidative degradation of (E,E)-geranyllinalool. The first step of both pathways, the formation of the tertiary terpene alcohols (E,E)-geranyllinalool and (E)-nerolidol, is catalyzed by the terpene synthase, TPS2, whereas the subsequent oxidative degradation to DMNT and TMTT is catalyzed by two specific P450 monooxygenases, CYP92C5 and CYP92C6. Pathway mapping of 26 parent lines of US-NAM population for pathways and enzymes contributing to volatile terpene biosynthesis in maize leaves. TPS2 is the regulatory key enzyme) [Richter 2016]; physiological function (gene disruption of CYP92C5 results in loss of (3E)-4,8-dimethylnona-1,3,7-triene production and reduced levels of (3E,7E)-4,8,12-trimethyltrideca-1,3,7,11-tetraene after simulated herbivory. In planta (3E)-4,8-dimethylnona-1,3,7-triene is primarily produced by isoform CYP92C5, whereas the majority of (3E,7E)-4,8,12-trimethyltrideca-1,3,7,11-tetraene is produced by cytochrome P450 monooxygenase, CYP92C6) [Richter 2016]; physiological function (while enzyme CYP92C5 converts (E)-nerolidol and (E,E)-geranyllinalool to (3E)-4,8-dimethyl-1,3,7,-nonatriene (DMNT) and (E,E)-4,8,12-trimethyltrideca-1,3,7,11-tetraene, respectively, enzyme CYP92C6 only converts (E,E)-geranyllinalool to (E,E)-4,8,12-trimethyltrideca-1,3,7,11-tetraene, TMTT. (E)-4,8-Dimethyl-1,3,7-nonatriene, DMNT, and (E,E)-4,8,12-trimethyltrideca-1,3,7,11-tetraene, TMTT, are volatile homoterpenes. Many such volatiles are assigned functions in the defense against pathogens like lepidopteran larvae, aphids, fungi,and bacteria. Maize volatiles released after herbivore damage display high levels of quantitative and qualitative variation. In planta, DMNT is primarily produced by CYP92C5, whereas the majority of TMTT is produced by a related cytochrome P450 monooxygenase, CYP92C6, which is specific for the conversion of (E,E)-geranyllinalool to TMTT) [Richter 2016]
Function in Zea mays: physiological function (while enzyme CYP92C5 converts (E)-nerolidol and (E,E)-geranyllinalool to DMNT and (E,E)-4,8,12-trimethyltrideca-1,3,7,11-tetraene, respectively, enzyme CYP92C6 only converts (E,E)-geranyllinalool to (E,E)-4,8,12-trimethyltrideca-1,3,7,11-tetraene, TMTT. (E)-4,8-Dimethyl-1,3,7-nonatriene, DMNT, and (E,E)-4,8,12-trimethyltrideca-1,3,7,11-tetraene, TMTT, are volatile homoterpenes. Many such volatiles are assigned functions in the defense against pathogens like lepidopteran larvae, aphids, fungi,and bacteria. Maize volatiles released after herbivore damage display high levels of quantitative and qualitative variation. In planta, DMNT is primarily produced by CYP92C5, whereas the majority of TMTT is produced by a related cytochrome P450 monooxygenase, CYP92C6, which is specific for the conversion of (E,E)-geranyllinalool to TMTT) [Richter 2016]
Expression in Zea mays: low transcript levels in undamaged leaves, expression is strongly induced in response to simulated herbivory [Richter 2016]
Source tissue in Zea mays: leaf [Richter 2016]
Cloning in Zea mays: expression in Saccharomyces cerevisiae [Richter 2016]
Names used in Zea mays: CYP92C5 [Richter 2016]; CYP92C6 [Richter 2016]

References:
[Lee 2010a] Lee, S.; Badieyan, S.; Bevan, D.R.; Herde, M.; Gatz, C.; Tholl, D. Herbivore-induced and floral homoterpene volatiles are biosynthesized by a single P450 enzyme (CYP82G1) in Arabidopsis (2010), Proc. Natl. Acad. Sci. USA, 107, 21205-21210.
[Tholl 2011] Tholl, D.; Sohrabi, R.; Huh, J.; Lee, S. The biochemistry of homoterpenes - Common constituents of floral and herbivore-induced plant volatile bouquets (2011), Phytochemistry, 72, 1635-1646.
[Sohrabi 2015] Sohrabi, R.; Huh, J.; Badieyan, S.; Rakotondraibe, L.; Kliebenstein, D.; Sobrado, P.; Tholl, D. In planta variation of volatile biosynthesis an alternative biosynthetic route to the formation of the pathogen-induced volatile homoterpene DMNT via triterpene degradation in Arabidopsis roots (2015), Plant Cell, 27, 874-890 .
[Richter 2016] Richter, A.; Schaff, C.; Zhang, Z.; Lipka, A.; Tian, F.; Koellner, T.; Schnee, C.; Preiss, S.; Irmisch, S.; Jander, G.; Boland, W.; Gershenzon, J.; Buckler, E.; Degenhardt, J. Characterization of biosynthetic pathways for the production of the volatile homoterpenes DMNT and TMTT in Zea mays (2016), Plant Cell, 28, 2651-2665 .
[Lee 2010b] Lee, S.; Badieyan, S.; Bevan, D.R.; Herde, M.; Gatz, C.; Tholl, D. Herbivore-induced and floral homoterpene volatiles are biosynthesized by a single P450 enzyme (CYP82G1) in Arabidopsis (2010), Proc. Natl. Acad. Sci. USA, 107, 21205-21210 .